Ligand: Igfbp5
Organism: Mus musculus
Protein name: Insulin-like growth factor-binding protein 5

Receptors in cell-cell communication lists:
1. Cav1 (Caveolin-1): listed by CellTalkDB, ConnectomeDB2025; inferred from the human pair; PMID 20345844
2. Igf1 (Insulin-like growth factor 1): listed by OmniPath ligrecextra; inhibition; PMID 15642270, 10407151, 9497324, 1147105, 11447105
3. Igf2 (Insulin-like growth factor 2): listed by OmniPath ligrecextra; inhibition; PMID 10407151, 9497324, 16189514, 33961781
4. Igfl (Insulin growth factor-like family member): listed by OmniPath ligrecextra; inhibition